# very low-density lipoprotein receptor
KEGG ortholog K20053
Symbol: VLDLR

Pathways:
- Spinocerebellar ataxia (map05017)
- Lipid and atherosclerosis (map05417)

Diseases:
- Cerebellar ataxia, mental retardation (MR), and dysequilibrium syndrome (CAMRQ) (H01204)

Functional classification:
- KEGG Orthology (KO) > Brite Hierarchies > Protein families: genetic information processing > Membrane trafficking
- Membrane trafficking > Endocytosis > Clathrin-mediated endocytosis > Low-density lipoprotein receptor (LDLR) family proteins

Genes in model organisms:
- Homo sapiens (human): VLDLR
- Mus musculus (house mouse): Vldlr
- Drosophila melanogaster (fruit fly): LpR2, LpR1
- Caenorhabditis elegans (nematode): gldi-2
- Rattus norvegicus (rat): Vldlr
- Danio rerio (zebrafish): vldlr

Cross-references:
- GO: 0030229 0038025

References:
- Hong C et al. The E3 ubiquitin ligase IDOL induces the degradation of the low density lipoprotein receptor family members VLDLR and ApoER2. J Biol Chem 285:19720-6 (2010) doi:10.1074/jbc.M110.123729
- Gafvels ME et al. Cloning of a cDNA encoding a putative human very low density lipoprotein/apolipoprotein E receptor and assignment of the gene to chromosome 9pter-p23. Somat Cell Mol Genet 19:557-69 (1993) PMID:8128315
